Organism: Capsicum annuum (Capsicum pepper)

Sub-pathway: capsanthin from antheraxanthin
Step 1 of 1: Capsanthin/capsorubin synthase, chromoplastic, gene CCS, UniProt Q42435, EC 5.3.99.8
  all-trans-violaxanthin => all-trans-capsorubin [RHEA:21752] PMID:7920703
  all-trans-antheraxanthin => all-trans-capsanthin [RHEA:17373] PMID:7920703
  all-trans-violaxanthin => (5R,6S)-5,6-epoxi-capsanthin [RHEA:49320] PMID:20460582
  (5R,6S)-5,6-epoxi-capsanthin => all-trans-capsorubin [RHEA:49324] PMID:20460582
  Cofactors: FAD, NADPH
  Location: Plastid, chromoplast
  Evidence for the pathway: curator inference

Pathway: capsanthin biosynthesis (carotenoid biosynthesis) in Capsicum annuum (Capsicum pepper).
